Organism: Citrobacter koseri (strain ATCC BAA-895 / CDC 4225-83 / SGSC4696)

Member: 4-hydroxybenzoate octaprenyltransferase, gene ubiA (CKO_03875), UniProt A8AN88, EC 2.5.1.39
  all-trans-octaprenyl diphosphate + 4-hydroxybenzoate = 4-hydroxy-3-(all-trans-octaprenyl)benzoate + diphosphate [RHEA:27782]
  Cofactors: Mg(2+)
  Location: Cell inner membrane; Multi-pass membrane protein
  Function: Catalyzes the prenylation of para-hydroxybenzoate (PHB) with an all-trans polyprenyl group. Mediates the second step in the final reaction sequence of ubiquinone-8 (UQ-8) biosynthesis, which is the condensation of the polyisoprenoid side chain with PHB, generating the first membrane-bound Q intermediate 3-octaprenyl-4-hydroxybenzoate.
  Evidence for the pathway: by sequence model
Member: Chorismate pyruvate-lyase, gene ubiC (CKO_03876), UniProt A8AN89, EC 4.1.3.40
  chorismate = 4-hydroxybenzoate + pyruvate [RHEA:16505]
  Location: Cytoplasm
  Evidence for the pathway: by sequence model
Member: 3-octaprenyl-4-hydroxybenzoate carboxy-lyase, gene ubiD (CKO_00184), UniProt A8ACZ0, EC 4.1.1.98
  a 4-hydroxy-3-(all-trans-polyprenyl)benzoate + H(+) = a 2-(all-trans-polyprenyl)phenol + CO2 [RHEA:41680]
  Cofactors: prenylated FMN, Mn(2+)
  Location: Cell membrane; Peripheral membrane protein
  Evidence for the pathway: by sequence model
Member: Ubiquinone/menaquinone biosynthesis C-methyltransferase UbiE, gene ubiE (CKO_00176), UniProt A8ACY2, EC 2.1.1.163, 2.1.1.201
  a 2-demethylmenaquinol + S-adenosyl-L-methionine = a menaquinol + S-adenosyl-L-homocysteine + H(+) [RHEA:42640]
  a 2-methoxy-6-(all-trans-polyprenyl)benzene-1,4-diol + S-adenosyl-L-methionine = a 5-methoxy-2-methyl-3-(all-trans-polyprenyl)benzene-1,4-diol + S-adenosyl-L-homocysteine + H(+) [RHEA:28286]
  Evidence for the pathway: by sequence model
Member: Ubiquinone biosynthesis O-methyltransferase, gene ubiG (CKO_00542), UniProt A8ADY5, EC 2.1.1.222, 2.1.1.64
  a 3-demethylubiquinol + S-adenosyl-L-methionine = a ubiquinol + S-adenosyl-L-homocysteine + H(+) [RHEA:44380]
  a 3-(all-trans-polyprenyl)benzene-1,2-diol + S-adenosyl-L-methionine = a 2-methoxy-6-(all-trans-polyprenyl)phenol + S-adenosyl-L-homocysteine + H(+) [RHEA:31411]
  Function: O-methyltransferase that catalyzes the 2 O-methylation steps in the ubiquinone biosynthetic pathway.
  Evidence for the pathway: by sequence model
Regulator: Probable protein kinase UbiB, gene ubiB (CKO_00178), UniProt A8ACY4, EC 2.7.-.-
  Location: Cell inner membrane; Multi-pass membrane protein
  Function: Is probably a protein kinase regulator of UbiI activity which is involved in aerobic coenzyme Q (ubiquinone) biosynthesis.

Pathway: ubiquinone biosynthesis (cofactor biosynthesis) in Citrobacter koseri (strain ATCC BAA-895 / CDC 4225-83 / SGSC4696).
